Reaction: hexacosanoyl-CoA + CO2 = Carboxy hexacosanoyl-CoA + H2O
Not balanced or not checked.
Compounds:
- hexacosanoyl-CoA (MNXM1103880; chebi:64868), C47H82N7O17P3S, charge -4, SMILES CCCCCCCCCCCCCCCCCCCCCCCCCC(=O)SCCNC(=O)CCNC(=O)[C@H](O)C(C)(C)COP(=O)([O-])OP(=O)([O-])OC[C@H]1O[C@@H](N2C=NC3=C2N=CN=C3N)[C@H](O)[C@@H]1OP(=O)([O-])[O-]
- CO2 (MNXM13; chebi:16526), CO2, charge 0, SMILES O=C=O
- Carboxy hexacosanoyl-CoA (MNXM2219; biggM:chexccoa)
- H2O (WATER; mnx:WATER), H2O, charge 0, SMILES [H]O[H]

The same reaction in each source database:
- BiGG: H2O H2O + Carboxy hexacosanoyl-CoA = CO2 CO2 + Hexacosanoyl CoA  n C260CoA  C47H82N7O17P3S
- BiGG: H2O H2O + Carboxy hexacosanoyl-CoA = CO2 CO2 + H+ + Hexacosanoyl CoA  n C260CoA  C47H82N7O17P3S

Names: Acyl-CoA Carboxylase

Source identifiers: BiGG ACCC, BiGG ACCC_1
MetaNetX MNXR95218
